Selenocysteinyl-tRNA(Sec) biosynthesis in Geobacter metallireducens (strain ATCC 53774 / DSM 7210 / GS-15)

Class: Aminoacyl-tRNA biosynthesis

Sub-pathway: L-seryl-tRNA(Sec) from L-serine and tRNA(Sec)
Step 1 of 1: Serine--tRNA ligase, gene serS (Gmet_3528), UniProt Q39PU1, EC 6.1.1.11
  tRNA(Ser) + L-serine + ATP = L-seryl-tRNA(Ser) + AMP + diphosphate + H(+) [RHEA:12292]
  tRNA(Sec) + L-serine + ATP = L-seryl-tRNA(Sec) + AMP + diphosphate + H(+) [RHEA:42580]
  Location: Cytoplasm
  Function: Catalyzes the attachment of serine to tRNA(Ser). Is also able to aminoacylate tRNA(Sec) with serine, to form the misacylated tRNA L-seryl-tRNA(Sec), which will be further converted into selenocysteinyl-tRNA(Sec).
  Evidence for the pathway: by sequence model

Sub-pathway: selenocysteinyl-tRNA(Sec) from L-seryl-tRNA(Sec) (bacterial route)
Step 1 of 1: L-seryl-tRNA(Sec) selenium transferase, gene selA (Gmet_0061), UniProt Q39ZL4, EC 2.9.1.1
  L-seryl-tRNA(Sec) + selenophosphate + H(+) = L-selenocysteinyl-tRNA(Sec) + phosphate [RHEA:22728]
  Cofactors: pyridoxal 5'-phosphate
  Location: Cytoplasm
  Evidence for the pathway: by sequence model
